Transcription factor: ZFP36 (ZFP36 zinc finger CCCH-type)
Species: Homo sapiens
Database: TRRUST v2
Content: regulatory links found by sentence-based text mining and checked by hand

Activated targets (1):
- ELAVL1 (ELAV like RNA binding protein 1): PMID 15158469

Repressed targets (5):
- CXCL8 (C-X-C motif chemokine ligand 8): PMID 21593445
- IL2 (interleukin 2): PMID 15634918
- IL6 (interleukin 6): PMID 21656745
- LATS2 (large tumor suppressor kinase 2): PMID 20335167
- VEGFA (vascular endothelial growth factor A): PMID 21507959, 21656745

Targets reported both ways (1):
- HIF1A (hypoxia inducible factor 1 subunit alpha): PMID 19962963

Targets, direction not stated (1):
- SERPINB2 (serpin family B member 2): PMID 12578825
